Organism: Clostridium tetani (strain Massachusetts / E88)

Member: Phosphomethylpyrimidine synthase, gene thiC (CTC_00828), UniProt Q897B2, EC 4.1.99.17
  5-amino-1-(5-phospho-beta-D-ribosyl)imidazole + S-adenosyl-L-methionine = 4-amino-2-methyl-5-(phosphooxymethyl)pyrimidine + CO + 5'-deoxyadenosine + formate + L-methionine + 3 H(+) [RHEA:24840]
  Cofactors: [4Fe-4S] cluster
  Evidence for the pathway: by sequence model
Member: Thiazole synthase, gene thiG (CTC_01749), UniProt Q893R2, EC 2.8.1.10
  [ThiS sulfur-carrier protein]-C-terminal-Gly-aminoethanethioate + 2-iminoacetate + 1-deoxy-D-xylulose 5-phosphate = [ThiS sulfur-carrier protein]-C-terminal Gly-Gly + 2-[(2R,5Z)-2-carboxy-4-methylthiazol-5(2H)-ylidene]ethyl phosphate + 2 H2O + H(+) [RHEA:26297]
  Location: Cytoplasm
  Evidence for the pathway: by sequence model

Sub-pathway: 4-methyl-5-(2-phosphoethyl)-thiazole from 5-(2-hydroxyethyl)-4-methylthiazole
Step 1 of 1: Hydroxyethylthiazole kinase, gene thiM (CTC_01752), UniProt Q893Q9, EC 2.7.1.50
  5-(2-hydroxyethyl)-4-methylthiazole + ATP = 4-methyl-5-(2-phosphooxyethyl)-thiazole + ADP + H(+) [RHEA:24212]
  Cofactors: Mg(2+)
  Function: Catalyzes the phosphorylation of the hydroxyl group of 4-methyl-5-beta-hydroxyethylthiazole (THZ).
  Evidence for the pathway: by sequence model

Sub-pathway: thiamine phosphate from 4-amino-2-methyl-5-diphosphomethylpyrimidine and 4-methyl-5-(2-phosphoethyl)-thiazole
Step 1 of 1: Thiamine-phosphate synthase, gene thiE (CTC_01751), UniProt Q893R0, EC 2.5.1.3
  2-[(2R,5Z)-2-carboxy-4-methylthiazol-5(2H)-ylidene]ethyl phosphate + 4-amino-2-methyl-5-(diphosphooxymethyl)pyrimidine + 2 H(+) = thiamine phosphate + CO2 + diphosphate [RHEA:47844]
  2-(2-carboxy-4-methylthiazol-5-yl)ethyl phosphate + 4-amino-2-methyl-5-(diphosphooxymethyl)pyrimidine + 2 H(+) = thiamine phosphate + CO2 + diphosphate [RHEA:47848]
  4-methyl-5-(2-phosphooxyethyl)-thiazole + 4-amino-2-methyl-5-(diphosphooxymethyl)pyrimidine + H(+) = thiamine phosphate + diphosphate [RHEA:22328]
  Cofactors: Mg(2+)
  Function: Condenses 4-methyl-5-(beta-hydroxyethyl)thiazole monophosphate (THZ-P) and 2-methyl-4-amino-5-hydroxymethyl pyrimidine pyrophosphate (HMP-PP) to form thiamine monophosphate (TMP).
  Evidence for the pathway: by sequence model

Pathway: thiamine diphosphate biosynthesis (cofactor biosynthesis) in Clostridium tetani (strain Massachusetts / E88).
